# nucleoporin POM34
KEGG ortholog K18724
Symbol: POM34

## Pathways
Nucleocytoplasmic transport (map03013)

## Functional classification
KEGG Orthology (KO) > Brite Hierarchies > Protein families: genetic information processing > Messenger RNA biogenesis
Messenger RNA biogenesis > Eukaryotic type > mRNA surveillance and transport factors > Transport factors > Nuclear pore complex

## Genes in model organisms
Saccharomyces cerevisiae (budding yeast): POM34
Schizosaccharomyces pombe (fission yeast): pom34

## Cross-references
GO: 0017056
TC: 1.I.1.1

## References
Madrid AS et al. The role of the integral membrane nucleoporins Ndc1p and Pom152p in nuclear pore complex assembly and function. J Cell Biol 173:361-71 (2006) PMID:16682526
